EC 2.3.2.13: protein-glutamine gamma-glutamyltransferase (BRENDA) (part 15 of 15)
Reaction: protein glutamine + alkylamine = protein N5-alkylglutamine + NH3

Katt, W.P.; Antonyak, M.A.; Cerione, R.A. Opening up about tissue transglutaminase when conformation matters more than enzymatic activity (2018), Med One, 3, e180011 .
Organisms: Homo sapiens
Protein: TGM2 (P21980)
Natural substrates and products: alpha-synuclein glutamine + alkylamine -> alpha-synuclein N5-alkylglutamine + NH3; ApoE glutamine + alkylamine -> ApoE N5-alkylglutamine + NH3; gliadin glutamine + alkylamine -> gliadin N5-alkylglutamine + NH3; protein glutamine + alkylamine -> protein N5-alkylglutamine + NH3
Metals and ions: Ca2+ (required, three calcium binding sites are thought to exist on tTG, GTP/GDP and Ca2+ are able to compete with one another to convert tTG from the closed- to open-state, and vice versa)
Activators (+): GDP (GTP/GDP and Ca2+ are able to compete with one another to convert tTG from the closed- to open-state, and vice versa); GTP (GTP/GDP and Ca2+ are able to compete with one another to convert tTG from the closed- to open-state, and vice versa); Arg580 in wild-type tTG forms several hydrogen bonds with GDP, while Arg478 binds only to the terminal phosphate. Arg476 binds more poorly to the terminal phosphate of GDP, and Ser171 does not form hydrogen bonds with the GDP molecule; thioredoxin-1 (thioredoxin-1 is released by macrophages exposed to inflammatory stimuli in sufficient quantity to reduce the tTG C370-C371 disulfide bond, activating the enzyme)
Inhibitors (-): KCC009 (a specific tTG inhibitor)
Function: malfunction (specific tTG inhibitors, such as KCC009, can block alpha-synuclein aggregation in SH-SY5Y neuroblastoma cells); intracellular tTG is predominantly in the closed-state, with a small portion being in the crosslinking-competent open-state, while extracellular tTG would adopt the open-state, and be crosslinking-competent. This view is somewhat complicated by the mildly oxidative conditions in the extracellular space. A triad of cysteine residues (Cys 230, Cys 370, and Cys 371) are able to make one of two disulfide bonds (C370-C230, or C370-C371) in oxidative conditions. Either disulfide bond reduces crosslinking catalytic activity, but oxidized tTG maintains a conformation similar to the open-state. Cp4d is a reversible small molecule which has little effect on tTG conformation, while NC9 is a bulkier, irreversible peptidomimetic compound presumed to stabilize tTG in the open-state. Cp4d treatment has little effect on the sensitivity of the assorted cells to glucose-oxygen deprivation-induced cell death. NC9 causes the tTG wild-type and tTG C277S mutant expressing cells to undergo a greater degree of cell death under the same conditions. The conformation of tTG is responsible for the cell death enhancement. Binding partners of tTG depend upon its conformation, confromation-independent binding modes of tTG, structure-function analysis, detailed overview; physiological function (type 2 transglutaminase, tTG, is an important player in numerous diseases, including celiac disease, neuronal degenerative diseases, and cancer, and its roles in these diseases often depend as much upon its conformation as its catalytic activity. Several roles of tTG in diseases, detailed overview. ApoE is able to protect against Abeta plaque formation by transporting Abeta out of the brain. Crosslinking by tTG inactivates the protein, rendering it unable to clear Abeta. Parkinson's disease is a related disorder, and tTG plays similar, but unique, roles in this disease as well. Where Alzheimer's disease is driven in part by a buildup of Abeta aggregates, Parkinson's disease is caused by the aggregation of alpha-synuclein. In Parkinson's disease, alpha-synuclein is incorrectly processed into beta-pleated fibrils, which in turn aggregate to form cytoplasmic inclusions called Lewy Bodies. tTG catalyzes the crosslinking of alpha-synuclein, both in vitro and in cell models, tTG and alpha-synuclein both localize to the endoplasmic reticulum in disease brain samples. tTG is the major autoantigen in celiac disease. Celiac disease is an auto-immune disorder in which T-cells attack and damage the small intestine. This process is driven by gliadin, a protein in most grains, which precipitates an immune response. Crosslinking of gliadin formed antigenic complexes. And thioredoxin-1 is released by macrophages exposed to inflammatory stimuli in sufficient quantity to reduce the tTG C370-C371 disulfide bond, activating the enzyme. Since inflammatory conditions are present in celiac disease gut, this effect essentially creates a self-stimulating loop in which activated tTG leads to inflammation, which then activates more tTG. tTG has been shown to play roles in cancer cell adhesion, migration, and invasion via its interactions with fibronectin. tTG binds to fibronectin, and crosslinks it to various surfaces, allowing cells to adhere. Matrix metalloproteinase can then break these crosslinks, and in combination with tTG crosslinking this allows for cell motility. Similarly, tTG is thought to play a role in vesicle trafficking by helping to dock extracellular vesicles (microvesicles) generated by aggressive cancer cells to fibroblasts, through its ability to bind and crosslink fibronectin on the vesicle surface. This docking event can then be blocked by inhibiting its crosslinking activity. tTG can promote either cell survival or apoptosis, depending upon the physiological context. As a pro-survival protein, the crosslinking-competent, open-state form of tTG has been shown to crosslink pRB (a pro-apoptotic protein), causing it to oligomerize and thus lose its activity. This is analogous to its role in Alzheimer's disease, crosslinking ApoE. Closed-state tTG is able to sequester c-Cbl, and block ubiquitinylation and subsequent degradation of the EGF receptor, thereby also promoting cell growth and survival. Thus, both open- and closed-state can tTG promote survival depending upon the specific conditions. The same is true of its pro-apoptotic functions. In pancreatic cancer cells treated with the calcium ionophore A23187, tTG adopts the crosslinking-active open-state to facilitate release of the apoptosis-inducing factor from mitochondria, promoting cell death. In contrast, ectopically expressed tTG in SH-SY5Y cells, which presumably exists in the closed-state, is found to promote apoptosis following osmotic shock or staurosporine treatment. Cytotoxicity of the open-state of tTG)
Localisation: cell surface; endoplasmic reticulum (tTG and alpha-synuclein both localize to the endoplasmic reticulum in disease brain samples); extracellular; intracellular
Source tissue: brain; Caco-2 cell (Caco-2 intestinal cancer cells express crosslinking-competent tTG on their surface); central nervous system (the central nervous system has a tTG splice variant which is termed tTG-short, or tTG-S. tTG-S adopts a conformation similar to the open-state); intestine; neuroblastoma cell; pancreatic cancer cell; SH-SY5Y cell
Variants: C277A (the mutant is unable to bind guanine nucleotides); C277S (the mutation has no effect on cell death); C277V (the mutant is susceptible to digestion by trypsin, and significantly impaired in nucleotide binding); D306N/N310A (the purified tTG mutant adopts a conformation similar to that of wild-type tTG, based on their mutual ability to bind bodipy-GTP-gammaS and to resist proteolysis by trypsin); D434A (the mutant can be transiently expressed in NIH 3T3 cells but not be generated as recombinant protein. The mutant is cytotoxic when expressed in NIH 3T3 cells); F174A (the F174A mutant is deficient in nucleotide binding, and is digested by trypsin in the presence of GTP-gammaS, Phe174 appears to be involved in a pi-stacking interaction); F174W (mutant resists proteolysis and is able to bind nucleotide); K677A (the mutant can be transiently expressed in NIH 3T3 cells but not be generated as recombinant protein, the mutant is unable to bind bodipy-GTP-gammaS, and shows high sensitivity to degradation by trypsin. The mutant is cytotoxic when expressed in NIH 3T3 cells); identification of tTG mutants which adopt either the open or the closed state, overview; N681A (the mutant can be transiently expressed in NIH 3T3 cells and generated as recombinant protein. The mutant is cytotoxic when expressed in NIH 3T3 cells); Q163D (the mutant shows no loss of nucleotide binding ability when assayed with [alpha-32P] GTP, and exhibits only a moderate loss of binding ability when assayed with [35S]GTP-gammaS); Q163L (the mutant shows no loss of nucleotide binding ability when assayed with [alpha-32P] GTP, and exhibits only a moderate loss of binding ability when assayed with [35S]GTP-gammaS); Q164L (the mutant shows no loss of nucleotide binding ability when assayed with [alpha-32P] GTP, and exhibits only a moderate loss of binding ability when assayed with [35S]GTP-gammaS); Q169L (the mutant shows no loss of nucleotide binding ability when assayed with [alpha-32P] GTP, and exhibits only a moderate loss of binding ability when assayed with [35S]GTP-gammaS); R476A (the mutant binds nucleotide as well as the wild-type enzyme); R478A (the mutant has partially reduced nucleotide binding); R579A (the R579A mutant of tTG is far more susceptible to proteolysis by trypsin or by calpain than the wild-type); R580A (the mutant is GTP-binding deficient); R580K (decreases in nucleotide binding are observed for the R580L and R580K mutants); R580L (decreases in nucleotide binding are observed for the R580L and R580K mutants); R580L/C277A (the tTG mutant is deficient in GTP-binding and protein crosslinking activity, but still induces cell death); S171A (the mutant binds nucleotide as well as the wild-type enzyme); W254A (the mutant can be transiently expressed in NIH 3T3 cells and generated as recombinant protein, the mutant is unable to bind bodipy-GTP-gammaS, and shows high sensitivity to degradation by trypsin. W254A forms a dimer of tTG molecules in the open-state conformation. The mutant is cytotoxic when expressed in NIH 3T3 cells); Y516C (the mutant is less capable of binding guanine nucleotide compared to wild-type); Y516F (the mutant is less capable of binding guanine nucleotide compared to wild-type)
Cloning: recombinant expression of enzyme mutants in HeLa cells and in NIH 3T3 fibroblasts, nearly half of the cells die within 24 h. In contrast, introduction of wild-type tTG into those same cells does not induce cell death. Mutant R580L/C277A still induces cell death. Although ectopic expression of tTG mutant R580A in striatal cells is not sufficient to induce cell death, it does so in HeLa or NIH 3T3 cells
Application: diagnostics (tTG is considered a prognostic marker for Parkinson's disease. tTG antibodies, and crosslinked gliadin, act as diagnostic tools in celiac disease)
Names used: Galphah; TG2; tissue transglutaminase; transglutaminase; tTG; type 2 transglutaminase

Long, H.; Ma, K.; Xiao, Z.; Ren, X.; Yang, G. Preparation and characteristics of gelatin sponges crosslinked by microbial transglutaminase (2017), PeerJ, 5, e3665 .
Organisms: Streptomyces mobaraensis
Protein: P81453
Variants: mTG crosslinked gelatin hydrogel preparation
Temperature optimum: 25 37 assay at
Application: biotechnology microbial transglutaminase (mTG) is used as a crosslinking agent in the preparation of gelatin sponges. The physical properties of the materials are evaluated by measuring their material porosity, water absorption, and elastic modulus. The stability of the sponges are assessed via hydrolysis and enzymolysis, overview. To evaluate the cell compatibility of them TG crosslinked gelatin sponges (mTG sponges), adipose-derived stromal stem cells are cultured and inoculated into the scaffold. Cell proliferation and viability are measured using alamarBlue assay and LIVE/DEAD fluorescence staining, respectively. Cell adhesion on the sponges is observed by scanning electron microscopy. mTG sponges have uniform pore size, high porosity and water absorption, and good mechanical properties. In subcutaneous implantation (in Sprague-Dawley rats), the material is partially degraded in the first month and completely absorbed in the third month. Cell experiments show evident cell proliferation and high viability. The cells grow vigorously and adhered tightly to the sponge. In conclusion, mTG sponge has good biocompatibility and can be used in tissue engineering and regenerative medicine; medicine microbial transglutaminase (mTG) is used as a crosslinking agent in the preparation of gelatin sponges. The physical properties of the materials are evaluated by measuring their material porosity, water absorption, and elastic modulus. The stability of the sponges are assessed via hydrolysis and enzymolysis, overview. To evaluate the cell compatibility of them TG crosslinked gelatin sponges (mTG sponges), adipose-derived stromal stem cells are cultured and inoculated into the scaffold. Cell proliferation and viability are measured using alamarBlue assay and LIVE/DEAD fluorescence staining, respectively. Cell adhesion on the sponges is observed by scanning electron microscopy. mTG sponges have uniform pore size, high porosity and water absorption, and good mechanical properties. In subcutaneous implantation (in Spraguex15Dawley rats), the material is partially degraded in the first month and completely absorbed in the third month. Cell experiments show evident cell proliferation and high viability. The cells grow vigorously and adhered tightly to the sponge. In conclusion, mTG sponge has good biocompatibility and can be used in tissue engineering and regenerative medicine
Names used: microbial transglutaminase; MTG

Ha, H.J.; Kwon, S.; Jeong, E.M.; Kim, C.M.; Lee, K.B.; Kim, I.G.; Park, H.H. Structure of natural variant transglutaminase 2 reveals molecular basis of gaining stability and higher activity (2018), PLoS ONE, 13, e0204707 .
Organisms: Homo sapiens
Protein: TGM2 (P21980)
Natural substrates and products: protein glutamine + alkylamine -> protein N5-alkylglutamine + NH3
Substrates and products: N,N'-dimethyl casein glutamine + biotinylated pentylamine -> ? (the enzymatic activity is determined by measuring the fluorescence of biotinylated pentylamine crosslinking to N,N'-dimethyl casein upon exposure)
Metals and ions: Ca2+ (dependent on, the protein transamidase activity of TG2 is positively regulated by calcium and negatively regulated by GTP. The wild-type and mutant enzymes both contain six Ca2+ binding sites)
Inhibitors (-): EDTA (complete inhibition at 10 mM); GTP (the protein transamidase activity of TG2 is positively regulated by calcium and negatively regulated by GTP)
Function: malfunction (failure in the regulation of TG2 activities is associated with many human diseases, including inflammatory disease, celiac disease, neurodegenerative disease, diabetes, tissue fibrosis, and cancers. Comparison of wild-type with G224V mutant enzyme structrue and actives sites, overview. Since the active site cysteine (C277)-containing alpha-helix, whose location may be important for TG2 activity, is interacted with a neighboring intramolecular alpha-helix, which contains residue 224, replacement of G with V will have an effect on the transamidase activity of TG2. Decreased activity of G224 may be due to the higher chance of location shift on active site cysteine (C277) because of the loss of the hydrophobic cluster anchored by V224); physiological function (transglutaminase 2 (TG2) is a multi-functional protein that possesses various biological activities, including protein cross-linking activity, GTPase activity, protein disulfide isomerase activity, kinase activity, and scaffold activity. Because of its various functions, TG2 is involved in many important cellular processes, including apoptosis, angiogenesis, wound healing, neuronal regeneration, and bone development. Isozyme TG2 function differs according to its location in the cell. In the cytosol, TG2 acts as a signal transfer molecule that transmits a receptor signal to an intracellular effector through GTP hydrolysis. When it is secreted into the extracellular environment, TG2 functions as a cross-linking enzyme in the matrix. This protein transamidase activity of TG2 is positively regulated by calcium and negatively regulated by GTP)
Variants: G224V (a putative natural mutant variant of isozyme TG2, mutant TG2 G224V gains higher stability and Ca2+-dependent activity compared to the G224 form. Possibly the G224V form, rather than the G224 form, is the natural TG2 variant); comparison of wild-type with G224V mutant enzyme structure and actives sites, overview
Subunits: monomer (1 * 80240, recombinant His-tagged enzyme mutant G224V with bound GTP, SDS-PAGE)
Molecular weight: 80240 Da (recombinant His-tagged enzyme mutant G224V with bound GTP, gel filtration)
pH optimum: 7.5 (assay at)
Temperature optimum: 37 °C (assay at)
Crystal structure: purified recombinant His-tagged enzyme, hanging drop vapor diffusion method, mixing of 0.001 ml of 10 mg/ml protein in 20 mM Tris, pH 8.0, and 150 mM NaCl with 0.001 ml of reservoir solution containing 20 mM MES, pH 6.2, 150 mM sodium chloride, 5mM MgCl2, 4% PEG 3350, and 5 mM DTT, and 20% glycerol, equilibration against 0.4 ml of the reservoir solution, 20°C, X-ray diffraction structrue determination and analysis at 3.2 A resolution
Cloning: recombinant expression of His-tagged full-length wild-type and mutant enzymes in Escherichia coli strain BL21(DE3)
Purification: recombinant His-tagged full-length wild-type and mutant enzymes from Escherichia coli strain BL21(DE3) by nickel affinity chromatography and gelfiltration, followed by anion exchange chromatography, a second step of gel filtration, and ultrafiltration
Names used: TG2; transglutaminase 2

Rachel, N.M.; Quaglia, D.; Levesque, E.; Charette, A.B.; Pelletier, J.N. Engineered, highly reactive substrates of microbial transglutaminase enable protein labeling within various secondary structure elements (2017), Protein Sci., 26, 2268-2279 .
Organisms: Streptomyces mobaraensis
Protein: P81453
Natural substrates and products: protein glutamine + alkylamine -> protein N5-alkylglutamine + NH3
Substrates and products: microbial transglutaminase (MTG) is a practical tool to enzymatically form isopeptide bonds between peptide or protein substrates. Engineered, highly reactive substrates of microbial transglutaminase enable protein labeling within various secondary structure elements. MTG can react readily with glutamines in alpha-helical, beta-sheet, and unstructured loop elements and does not favor one type of secondary structure. Building of a GB1 library where each variant contains a single glutamine at positions covering all secondary structure elements, detailed overview. The most reactive and selective variants display an over 100fold increase in incorporation compared to another developed aminated benzo[a]imidazo[2,1,5-cd]indolizine-type fluorophore, relative to native GB1; N-CBZ-Glu-Gly + hydroxylamine -> CBZ-Glu-(gamma-monohydroxamate)-Gly + NH3
Variants: introducing point mutations within MTG's active site increases reactivity toward the most reactive substrate variant, I6Q-GB1, enhancing MTG's capacity to fluorescently label an engineered, highly reactive glutamine substrate
pH optimum: 7.5 (assay at)
Temperature optimum: 37 °C (assay at)
Cloning: recombinant expression of C-terminally His6-tagged enzyme in Escherichia coli strain BL21(DE3)
Purification: recombinant C-terminally His6-tagged enzyme from Escherichia coli strain BL21(DE3) by nickel affinity chromatography
Application: synthesis (microbial transglutaminase (MTG) is a practical tool to enzymatically form isopeptide bonds between peptide or protein substrates, crosslinking the side-chains of reactive glutamine and lysine residues is solidly rooted in food and textile processing. MTG-reactive glutamines can be readily introduced into a protein domain for fluorescent labeling, method evaluation, overview)
Names used: microbial transglutaminase; MTG

Parrotta, L.; Tanwar, U.K.; Aloisi, I.; Sobieszczuk-Nowicka, E.; Arasimowicz-Jelonek, M.; Del Duca, S. Plant transglutaminases new insights in biochemistry, genetics, and physiology (2022), Cells, 11, 1529.
Organisms: Arabidopsis thaliana, Beta vulgaris, Capsicum annuum, Chlamydomonas reinhardtii, Cucumis sativus, Dunaliella salina, Glycine max, Helianthus tuberosus, Hordeum vulgare, Malus domestica, Nicotiana tabacum, Oryza sativa Japonica Group, Salvia rosmarinus, Zea mays
Protein: G9FGY9 [Arabidopsis thaliana]
Metals and ions: Ca2+ (transglutaminases are calcium-dependent enzymes) [Arabidopsis thaliana, Beta vulgaris, Capsicum annuum, Chlamydomonas reinhardtii, Cucumis sativus, Dunaliella salina, Glycine max, Helianthus tuberosus, Hordeum vulgare, Malus domestica, Nicotiana tabacum, Oryza sativa Japonica Group, Salvia rosmarinus, Zea mays]
Localisation: cell wall [Chlamydomonas reinhardtii, Malus domestica, Nicotiana tabacum]; chloroplast [Dunaliella salina, Helianthus tuberosus, Malus domestica, Oryza sativa Japonica Group, Zea mays]; microsome [Arabidopsis thaliana, Malus domestica, Nicotiana tabacum]; plastid [Nicotiana tabacum]; thylakoid [Cucumis sativus, Hordeum vulgare, Oryza sativa Japonica Group, Zea mays]
Source tissue: callus [Zea mays]; cotyledon [Cucumis sativus]; flower [Nicotiana tabacum]; leaf [Beta vulgaris, Glycine max, Helianthus tuberosus, Hordeum vulgare]; pollen [Malus domestica, Zea mays]; root [Capsicum annuum]; seedling [Glycine max]
Molecular weight: 72000 Da [Chlamydomonas reinhardtii, Cucumis sativus]; 80000 Da [Glycine max, Hordeum vulgare]; 86000 Da [Arabidopsis thaliana]
pH optimum: 6.5 [Malus domestica, Oryza sativa Japonica Group]; 7 [Salvia rosmarinus]; 7.4 [Chlamydomonas reinhardtii]; 7.5-8.5 [Arabidopsis thaliana]; 7.6 [Glycine max]; 7.8 [Beta vulgaris]; 8-9.5 [Helianthus tuberosus]; 8.5 [Cucumis sativus, Dunaliella salina, Hordeum vulgare]
Names used: AtPNG1 [Arabidopsis thaliana]; TGase [Arabidopsis thaliana, Beta vulgaris, Capsicum annuum, Chlamydomonas reinhardtii, Cucumis sativus, Dunaliella salina, Glycine max, Helianthus tuberosus, Hordeum vulgare, Malus domestica, Nicotiana tabacum, Oryza sativa Japonica Group, Salvia rosmarinus, Zea mays]